Pyridoxal 5'-phosphate salvage in Brucella ovis (strain ATCC 25840 / 63/290 / NCTC 10512)

Class: Cofactor metabolism

Sub-pathway: pyridoxal 5'-phosphate from pyridoxamine 5'-phosphate
Step 1 of 1: Pyridoxine/pyridoxamine 5'-phosphate oxidase, gene pdxH (BOV_0424), UniProt A5VNZ1, EC 1.4.3.5
  pyridoxamine 5'-phosphate + O2 + H2O = pyridoxal 5'-phosphate + H2O2 + NH4(+) [RHEA:15817]
  pyridoxine 5'-phosphate + O2 = pyridoxal 5'-phosphate + H2O2 [RHEA:15149]
  Cofactors: FMN
  Function: Catalyzes the oxidation of either pyridoxine 5'-phosphate (PNP) or pyridoxamine 5'-phosphate (PMP) into pyridoxal 5'-phosphate (PLP).
  Evidence for the pathway: by sequence model

Sub-pathway: pyridoxal 5'-phosphate from pyridoxine 5'-phosphate
Step 1 of 1: Pyridoxine/pyridoxamine 5'-phosphate oxidase, gene pdxH (BOV_0424), UniProt A5VNZ1, EC 1.4.3.5
  pyridoxamine 5'-phosphate + O2 + H2O = pyridoxal 5'-phosphate + H2O2 + NH4(+) [RHEA:15817]
  pyridoxine 5'-phosphate + O2 = pyridoxal 5'-phosphate + H2O2 [RHEA:15149]
  Cofactors: FMN
  Evidence for the pathway: by sequence model
